Organism: Homo sapiens
Source: CORUM
Cell line: platelet
Purification: coimmunoprecipitation
Reference: PMID 10469124

Subunits (3):
- FCGR1A (Fc gamma receptor Ia): High affinity immunoglobulin gamma Fc receptor I
- LYN (LYN proto-oncogene, Src family tyrosine kinase): Tyrosine-protein kinase Lyn
- PLCG2 (phospholipase C gamma 2): 1-phosphatidylinositol 4,5-bisphosphate phosphodiesterase gamma-2

Complex: PLC-gamma-2-Lyn-FcR-gamma complex
Analyses done with different GST-PLC-gamma-2 fusion proteins from resting and CRP (collagen-related peptide) stimulated platelets. PLC-gamma-2 associates in vivo with Lyn and FcR gamma chain. The identity of Lyn was confirmed by sequential immunoprecipitation after the kinase assay.
Functions: cell surface receptor protein tyrosine kinase signaling pathway; blood coagulation; phosphatidylinositol-mediated signaling
